SynGO synapse annotation of Mpp2
Organism: Rattus norvegicus
Type: Gene Ontology causal activity model
Rationale: MPP2 is a member of the p55 Stardust subfamily of MAGUK scaffold proteins. MPP2 is expressed in the postsynaptic density of hippocampal neurons and displays a unique PDZ ligand specificity for SynCAM1. Fig 1. "MPP2 is a component of postsynaptic receptor complexes." Immunoprecipitation of TARP γ-2 from crude synaptosomal fractions showed MPP2 is present in AMPAR complexes containing GluA2, PSD-95 and TARP γ-2 (Fig.2A). MPP2 localizes to excitatory synapses (Fig. 1B). Immunostaining of cultured hippocampal neurons showed endogenous MPP2 is exclusively found in neurons (MAP2 positive cells) and MPP2 puncta along dendrites colocalized with with PSD-95 and vGlut1. Fig. 2. "MPP2 interacts with the postsynaptic density proteins PSD-95 and GKAP." The interaction between MPP2 with PSD-95 was demonstrated immunoprecipitation of endogenous MPP2 from crude synaptosomes isolated from adult rat brain tissue. In heterologous cells, MPP2 was capable of binding PSD-95 independent of its PDZ and L27 domains. In a yeast two-hybrid screen of a rat hippocampus cDNA library that used the MPP2 PSG deletion construct (see Fig. 2A, missing L27 domains), the authors identified GKAP, an established synaptic structural protein, as another MPP2 interacting protein (Supplementary table S1). The interaction was confirmed in heterologous cells using immunoprecipitation and showed the SH3-GK domains of MPP2 mediate its interaction with GKAP (Fig. 2D). MPP2 homomultimerises in heterologous cells (Fig. 2E). Pull-down assays using a α-Myc antibody shows Myc-MPP2 interacts with Flag-MPP2 in COS7 cells (Fig. 2e), "suggesting that MPP2 proteins are capable of intermolecular interactions to form dimers or oligomers." Fig. 3: "MPP2 binds directly to the synaptic adhesion molecule SynCAM1." Co-immunoprecipitation experiments in heterologous cells show Myc-MPP2 interacts with the mCherry-tagged, 10 C-terminal amino acids of SynCAM1. This interaction was also observed in the Y2H screen (Supplemental Table S1). Point mutations occurring within this region of SynCAM1 were sufficient to disrupt the interaction with Myc-MPP2. A direct and robust interaction between MPP2 PDZ-SH3-GK domains and the SynCAM1 C-terminus was confirmed by isothermal titration calorimetry (ITC) using used bacterially produced proteins (Kd of 3.1 μM). Pull-down experiments from crude synaptosomes and immunostaining of cultured hippocampal neurons confirmed the endogenous interaction between MPP2 and SynCAM1. Supplementary Fig. 1: The specificity of the polyclonal rabbit α-MPP2 antibody used in this paper was demonstrated by western blot analysis (Fig. S1A) and immunostaining (Fig. S1B) of COS7 cells transfected with Myc-, Flag- and GFP-tagged MPP2.. Experimental description: Primary neuronal cultures. For mixed primary cultures, E18 Wistar pups were decapitated, and hippocampi... Coimmunoprecipitation/Synaptosome purification. For brain lysate IPs adult Wistar rats... Constructs. Full-length mouse MPP2 (NM_016695.3) was cloned into pCMV-2A and pCMV-3A cloning vectors to generate N-terminal FLAG and MYC-tagged constructs and truncations. Full length rat SynCAM1 (NM_001012201.1) was synthesised by eurofins with an HA-tag after the signal peptide and subcloned into the pCMV vector with NotI and SalI restriction sites. C-terminal expression constructs for synaptic ligands were generated as previously described (40). In brief, the monomeric red fluorescent protein (mCherry) was fused to a glycine-serine linker (3x GGGGS) followed by the 10 amino acid C-terminus of the PDZ ligands SynCAM1, NR2B, GluA2, CKAMP44, Stargazin/TARPγ 2, NGL-1 or Neuroligin-1...
Gene products: Mpp2

Annotated activities:
1. structural constituent of postsynaptic density, enabled by Mpp2 [cell fractionation, cell-based assay, cell-free assay, confocal microscopy, direct assay, immunodetection assay, over expression analysis, qualitative western immunoblotting: PMID 27756895]
   occurs in: glutamatergic synapse (part of hippocampal formation) [PMID 27756895]